ANKRD50: innate immunity interactions
Curated in InnateDB. Organism: Homo sapiens.

APP interacts with ANKRD50 (physical association). protein array, PMID 21832049